huai qi huang
Homo sapiens, Comparative Toxicogenomics Database, MeSH C000593291

Interactions in context:
- huai qi huang inhibits the reaction [Glucose results in increased expression of AKT1 mRNA] (PMID 38115276)
- huai qi huang inhibits the reaction [Glucose results in increased expression of CASP3 mRNA] (PMID 38115276)
- huai qi huang inhibits the reaction [Glucose results in increased expression of CXCL3 mRNA] (PMID 38115276)
- huai qi huang inhibits the reaction [Glucose results in increased expression of IL6 mRNA] (PMID 38115276)
- huai qi huang inhibits the reaction [Glucose results in increased expression of PTGS2 mRNA] (PMID 38115276)
- huai qi huang inhibits the reaction [Glucose results in increased phosphorylation of and results in increased localization of RELA protein] (PMID 38115276)
- huai qi huang inhibits the reaction [Glucose results in increased expression of TNF mRNA] (PMID 38115276)
- huai qi huang inhibits the reaction [Glucose results in increased expression of VCAM1 mRNA] (PMID 38115276)

Effects on cell and tissue processes:
- huai qi huang inhibits the reaction [Glucose results in increased positive regulation of inflammatory response], in Kidney Tubules, Proximal, Cell Line (PMID 38115276)
